Pathway figure: ZmPEPCK2 enhances TCA cycle flux to redirect amino acid carbon skeletons into starch and nitrogen into protein synthesis
Paper: ZmPEPCK2 enhances nutritional quality and yield potential by synchronizing carbon and nitrogen metabolism in maize kernels. Xiu Yang, et al. Plant Commun. 2026 May 11;7(5). PMC13174218, F6

Caption: ZmPEPCK2 enhances TCA cycle flux to redirect amino acid carbon skeletons into starch and nitrogen into protein synthesis.Nitrogenous assimilates, such as Asp and Glu, are imported into kernels via phloem unloading. Unloaded Asp is converted to OAA, which is then catalyzed by PEPCK to form PEP. As indicated by the two green arrows (labeled 1 and 2), PEP can enter two distinct metabolic pathways. The first pathway involves conversion of PEP to sugars through gluconeogenesis. In the second pathway, PEP is converted to pyruvate, which subsequently enters the TCA cycle or contributes to amino acid synthesis. Glu substantially contributes through its conversion to key metabolites; it enters the TCA cycle as 2-OG or is utilized for synthesis of gamma-aminobutyric acid and Arg. Metabolism of 2-OG within the TCA cycle results in OAA production, replenishing substrate for PEPCK-mediated PEP production. PEP is then used as a precursor for synthesis of carbon and nitrogen storage compounds, such as starch and amino acids. Coordinated unloading of Asp and Glu promotes gluconeogenesis and amino acid synthesis, ultimately leading to increased starch and protein accumulation during grain filling. In the bar graph, black, red, and blue bars represent WT, OE, and knockdown materials (R), respectively. The molecular formula of each amino acid is presented; nitrogen atoms derived from Asp are indicated in red, whereas those originating from Glu are circled in blue. Values are presented as means ± SD (n = 3; ∗P < 0.05, ∗∗P < 0.01, ∗∗∗P < 0.001; Student’s t-test). Abbreviations are defined in Supplemental Dataset 11
